Candidate Homo sapiens genes, from OCR of the figure and alias matching: YWHAQ, NFKB1, TNF, IL1B, PHGDH, NFKBIA, RELA, SYT1, GORASP1, WNK1, CD40, ARHGEF7, ASCC1, H3P40

Caption: a IL-1β/TNFα stimulation (black arrows) leads to the entry of NF-κB p65/p50 complex into the cell nucleus and the activation of cytokine expression. The activation is controlled by regulatory proteins 14-3-3 and IκB-α (red arrows), resulting in the nuclear export of 14-3-3/p65/p50-IκBα complex, , . 14-3-3 remains in equilibrium between the cytoplasm and the nucleus. b NiV W protein is imported into the nucleus of the infected cell, mediated by its NLS within its CTD. Via its CTD-S449, the W protein binds to 14-3-3, resulting in an increased influx of 14-3-3 into the nucleus (thicker blue arrow). When the W protein is artificially debilitated by either NLS mutation or S449A substitution, it loses, respectively, its ability to enter into the nucleus, or to interact with nuclear 14-3-3 and, consequently, to inhibit NF-κB activity (not illustrated). Accumulated nuclear 14-3-3 enhances the export of the p65/p50/IκB-α complex from the nucleus (thicker red arrow). The increased translocation rate of NF-κB p65/p50 out of the nucleus prevents its efficient binding onto the promoters of proinflammatory cytokines and results in the inhibition of the host inflammatory response. Only details of the intranuclear part of the NF-κB pathway, which are critical for the comprehension of the action of the W protein revealed in this study, are presented in the figure. Of note, as the molecular mechanism used by 14-3-3 molecules to enter the nucleus (passively or actively) is still unknown, the 14-3-3 nuclear entry trafficking is not indicated by the classical double inverted arrows used to mean (dis)equilibrium. Additional details are described in the Discussion.
Paper: Nipah virus W protein harnesses nuclear 14-3-3 to inhibit NF-κB-induced proinflammatory response. François Enchéry, et al. Commun Biol. 2021;4:1292. PMC8595879, F7
Pathway figure: The W-mediated inhibition of the NFKB pathway
